HNRNPH2: innate immunity interactions
Curated in InnateDB. Organism: Homo sapiens.

- ADRB2 physically associates with HNRNPH2 (physical association). coimmunoprecipitation, epithelial cell, embryonic kidney cell line, PMID 23798571
- EED physically associates with HNRNPH2 (physical association). anti bait coimmunoprecipitation, epithelial cell, prostate gland, PMID 24457600